Thermodynamics of the reactions of serine-pyruvate transaminase (EC 2.6.1.51), NIST TECRDB

L-alanine(aq) + hydroxypyruvate(aq) = L-serine(aq) + pyruvate(aq)
  Guynn R.W.; Arch. Biochem. Biophys.; 218 14 (1982). Method: spectrophotometry. Buffer: potassium phosphate (0.025 mol dm-3).
  - K' 6.6, T 323.15 K, pH 7, I 0.25 M, rating A
  - K' 5.73, T 311.15 K, pH 7, I 0.06 M, rating A
  - K' 5.47, T 311.15 K, pH 7, I 1 M, rating A
  - K' 9.23, T 311.15 K, pH 9, I 0.25 M, rating A
  - K' 5.27, T 311.15 K, pH 7, pMg 2.08, I 0.25 M, rating A
  - K' 4.26, T 298.15 K, pH 7, I 0.25 M, rating A
  - K' 4.42, T 303.15 K, pH 7, I 0.25 M, rating A
  - K' 5.5, T 311.15 K, pH 7, I 0.25 M, rating A